YWHAH: pathway-derived functional interactions
Reactome functional interaction network. Organism: Homo sapiens.

YWHAH acts on [activation, same complex, shared input] LNPEP, MAP2K1, MAP2K2.
YWHAH acts on [activation] CDK4, CRTC2, GRB2, SHC1, SLC2A4, VAMP2.
YWHAH acts on and is acted on by [activation, same complex, same reaction, shared input] RAF1.
YWHAH acts on and is acted on by [activation, same complex, shared input] KSR1.
YWHAH acts on and is acted on by [activation, same reaction] MAPK3.
YWHAH acts on and is acted on by [activation] MAPK1.
YWHAH inhibits (-) [inhibition, same complex, shared input] TSC2.
YWHAH is acted on by [activation, same complex, same reaction, shared input] BRAF.
YWHAH is acted on by [activation] AKT1, CSNK1A1, CSNK1D, CSNK1E, CSNK1G1, CSNK1G2, CSNK1G3, HRAS, KRAS, NRAS, PIN1, PPP2CA, PPP2R1A, PPP2R2A, PPP2R2B, PRKCA, RAN, XPO1.
YWHAH is acted on by [catalysis] PPP3CC, PPP3R1.
YWHAH is functionally linked, without direction, to [same complex, same reaction, shared input] DDIT4.
YWHAH is functionally linked, without direction, to [same complex, shared input] AKT1S1, BAD, CBY1, CDC25B, CDC25C, CDKN1B, CTNNB1, DEPTOR, DKFZP781A0677, FOXO1, FOXO3, FOXO4, ITGA6, ITGB4, MITF, MLST8, MST1, MST1R, MTOR, RASGRF1, RPTOR, SIK1, SIK3, SNCA, TBC1D1.
YWHAH is functionally linked, without direction, to [same complex] CALM3, IGF-I, PDGFRA, TSC1.
YWHAH is functionally linked, without direction, to [shared input] KPNA1, SFN, YWHAB, YWHAE, YWHAG, YWHAQ, YWHAZ.
YWHAH is inhibited by (-) [inhibition, same complex, shared input] TBC1D4.